Protein: Tbc1d4 (TBC1 domain family, member 4)
Organism: Mus musculus
Source: PhosphoSitePlus regulatory sites
Protein type: GAP; GAP, Rab
UniProt: Q8BYJ6

Modified sites with a known effect (8):
- S324 phosphorylation: EFRSRCSsVTGVMQK | domain PID | function: molecular association, regulation; phosphorylation | protein binding: 14-3-3 gamma (induced) | PMID 19923418; 33872597
- S348 phosphorylation: QPRRRHAsAPSHVQP | domain PID | function: phosphorylation | note: affects phosphorylation of other sites by AKT | PMID 33872597
- S577 phosphorylation: AKRSLTSsLENIFSR | function: phosphorylation | note: affects phosphorylation of other sites by AKT | PMID 33872597
- S595 phosphorylation: RMRGRLGsMDSFERA | function: molecular association, regulation; phosphorylation | protein binding: IRAP (disrupted); 14-3-3 gamma (induced) | note: affects phosphorylation of other sites by AKT | PMID 19923418; 33872597
- T649 phosphorylation: QFRRRAHtFSHPPSS | function: molecular association, regulation; intracellular localization; phosphorylation | process: endocytosis, induced; signaling pathway regulation | protein binding: 14-3-3 beta (induced); IRAP (disrupted) | note: Rictor/mTORC2 signaling in energy metabolism in fat cells; regulates GLUT4 trafficking, induces glucose uptake | PMID 19897488; 19923418; 20332342; 21195350; 33872597
- S711 phosphorylation: PSLHTSFsAPSFTAP | function: phosphorylation | note: affects phosphorylation of other sites by AKT | PMID 33872597
- S758 phosphorylation: EGRKRTSsTCSNESL | function: phosphorylation | note: TBC1D4 S318/S588/T642/S751A mutation decreases phosphorylation of S711 | PMID 19923418
- S764 phosphorylation: SSTCSNEsLNAGGTP | function: phosphorylation | note: affects phosphorylation of other sites by AKT | PMID 33872597
